Growth factors and chemokines activate receptor tyrosine kinases (RTKs) and G-protein-coupled receptors (GPCRs), engaging class I PI3K (p85/p110) to convert PIP2 to PIP3 at the membrane
Prognostic Significance of PTEN Loss in Prostate Cancer: A Meta-Analysis of Gleason Grade and Clinical Outcomes. Filip Kisiel, et al. Cancers (Basel). 2025 Sep;17(17). PMC12427219, F1

Growth factors and chemokines activate receptor tyrosine kinases (RTKs) and G-protein-coupled receptors (GPCRs), engaging class I PI3K (p85/p110) to convert PIP2 to PIP3 at the membrane. PIP3 recruits AKT, which is phosphorylated (Thr308 by PDK1, Ser473 by mTORC2) to drive mTORC1 dependent protein synthesis and survival. The lipid phosphatase PTEN reverses this step (PIP3 to PIP2) and hence restrains AKT-mTOR signalling. Reduced PTEN activity elevates PIP3 and amplifies the pathway. In the nucleus, PTEN also supports genomic stability and DNA repair. Conventions: green arrows, activation; dashed lines, inhibition. Abbreviations: RTK, receptor tyrosine kinase; GPCR, G-protein-coupled receptor; PI3K, phosphoinositide 3-kinase; p85/p110, PI3K regulatory/catalytic subunits; PIP2, phosphatidylinositol-4,5-bisphosphate; PIP3, phosphatidylinositol-3,4,5-trisphosphate; PTEN, phosphatase and tensin homologue; AKT, protein kinase B; mTOR, mechanistic target of rapamycin; Ser/Thr, serine/threonine; P, phosphate
